# mediator of RNA polymerase II transcription subunit 31
KEGG ortholog K15153
Symbol: MED31, SOH1

[Functional classification]
* KEGG Orthology (KO) > Brite Hierarchies > Protein families: genetic information processing > Transcription machinery
* Transcription machinery > Eukaryotic type > RNA polymerase II system > Mediator complex > Middle

[Genes in model organisms]
* Homo sapiens (human): MED31
* Mus musculus (house mouse): Med31
* Drosophila melanogaster (fruit fly): MED31
* Caenorhabditis elegans (nematode): mdt-31
* Saccharomyces cerevisiae (budding yeast): SOH1
* Arabidopsis thaliana (thale cress): MED31
* Rattus norvegicus (rat): Med31
* Danio rerio (zebrafish): med31
* Schizosaccharomyces pombe (fission yeast): med31
* Oryza sativa japonica (Japanese rice): 4342476, 4349407

[References]
* Takagi Y and Kornberg RD. Mediator as a general transcription factor. J Biol Chem 281:80-9 (2006) doi:10.1074/jbc.M508253200
